A drug

Properties:
Type: Monoclonal antibody

Efficacy:
Immunosuppressant

Targets:
CD4

Pathways of the targets:
Cell adhesion molecule (CAM) interaction (hsa04514)
T cell receptor signaling pathway (hsa04660)
Primary immunodeficiency (hsa05340)

The drug described above: Cedelizumab (USAN/INN)
KEGG drug D03420

Classification:
Target-based classification of drugs > Cell surface molecules and ligands > Other cell surface molecules > CD molecules > CD4

Cross-references:
CAS: 156586-90-2
PubChem: 17397560
